L-tryptophan degradation via kynurenine pathway in Burkholderia vietnamiensis (strain G4 / LMG 22486) (Burkholderia cepacia (strain R1808))

Class: Amino-acid degradation

Sub-pathway: L-kynurenine from L-tryptophan
Step 2 of 2: Kynurenine formamidase, gene kynB (Bcep1808_2699), UniProt A4JHD7, EC 3.5.1.9
  N-formyl-L-kynurenine + H2O = L-kynurenine + formate + H(+) [RHEA:13009]
  Cofactors: Zn(2+)
  Evidence for the pathway: by sequence model
